Reactions and enzymes of one metabolic pathway
1. 5-amino-1-(5-phospho-D-ribosyl)imidazole + S-adenosyl-L-methionine = 4-amino-2-methyl-5-(phosphooxymethyl)pyrimidine + 5'-deoxyadenosine + L-methionine + formate + CO
   enzyme: phosphomethylpyrimidine synthase (EC 4.1.99.17) [Escherichia coli K-12 thiC; Arabidopsis thaliana THIC; Bacillus subtilis subsp. subtilis str. 168 thiC]
   note: natural substrates
   ids: KEGG R03472; MetaCyc PYRIMSYN1-RXN; BRENDA BR49773
2. ATP + 4-amino-2-methyl-5-(phosphooxymethyl)pyrimidine = ADP + 4-amino-2-methyl-5-(diphosphooxymethyl)pyrimidine
   enzyme: hydroxymethylpyrimidine kinase (EC 2.7.1.49) [Saccharomyces cerevisiae S288C THI20, THI21; Escherichia coli K-12 thiD; Arabidopsis thaliana TH1; Bacillus subtilis subsp. subtilis str. 168 thiD]; phosphooxymethylpyrimidine kinase (EC 2.7.4.7) [Saccharomyces cerevisiae S288C THI20, THI21; Escherichia coli K-12 thiD; Bacillus subtilis subsp. subtilis str. 168 thiD]
   note: natural substrates
   ids: KEGG R04509; MetaCyc PYRIMSYN3-RXN; BRENDA BR48075
Gene names in square brackets are Swiss-Prot proteins with that EC number.

Pathway: 4-amino-2-methyl-5-diphosphomethylpyrimidine biosynthesis I (MetaCyc pathway; reactions matched in BKMS-react)